EC 1.14.13.48: (S)-limonene 6-monooxygenase (BRENDA)
Synonyms: (-)-(4S)-limonene-6-hydroxylase, (-)-limonene 6-hydroxylase, (-)-limonene 6-monooxygenase, (-)-limonene,NADPH:oxygen oxidoreductase (6-hydroxylating), (-)-limonene-6-hydroxylase, 4S-limonene-6-hydroxylase, limonene-6-hydroxylase, oxygenase, (-)-limonene 6-mono-